Candidate Homo sapiens genes, from OCR of the figure and alias matching: KLF4, JUNB, KLF2, E2F1, CEBPB, RARG, RXRA, NFKB1, CCL14, CXCL12, VCAM1, SELE, TGFB1, TGFBR1, ID1, NQO1, NOX4, SOD2, HMOX1, PIK3R3, ATG9B, PIK3CD, DAPK2, EGR1, CCND3, CDKN2D, GPX3, CDK4, KDR, FGF2, PDGFB, PDGFRA, ANGPT2, HYAL1, ATP6V1A, VWF, VEGFA

Caption: Temporal map of changes in EC function-relevant pathways in HAECs (A) and HUVECs (B). Color-filled boxes represent pathways. Pathways and genes in red are up-regulated (up) by OS vs. PS, while those in blue are down-regulated (down) by OS vs. PS. Some pathways such as TGF-β signaling pathway and angiogenesis are shown in “mixed” color (gradient) due to mixed response (both up- and down-regulated). Such mixed response is generally observed across the time course. For the cell cycle pathway, CCND3 is down-regulated strongly in HAECs, but only moderately in HUVECs. CDK4 is moderately up-regulated only in HUVECs. Inflammation-related processes and oxidative stress response pathway show overall similar response in both cell types, although there are some temporal differences in specific genes. NFκB is slightly and moderately up-regulated in HAECs and HUVECs, respectively, and JUNB and NQO1 are down-regulated in both cell types. SOD2, one of the key genes related to oxidative stress, is up-regulated significantly in HUVECs, but only slightly in HAECs, although the response persists across time. HIF1α is slightly up-regulated in both cell types. While the angiogenesis pathway and its genes show mixed responses in both cell types and the responses are broadly similar, the changes appear earlier in HAECs than HUVECs. Autophagy and lysosome pathways are overall down- and up-regulated, respectively, in both cell types, although there are minor differences in the differential expression of several genes. Angiogenesis exhibits mixed response in both cell types.
Paper: Longitudinal shear stress response in human endothelial cells to atheroprone and atheroprotective conditions. Mano R. Maurya, et al. Proc Natl Acad Sci U S A. 2021 Jan 26;118(4):e2023236118. PMC7848718, F5
Pathway figure: Longitudinal shear stress response in human endothelial cells to atheroprone and atheroprotective conditions
